Reaction: (2E,4Z)-5-Bromo-2-hydroxypenta-2,4-dienoic acid <-> 5-Bromo-2-oxo-3-pentenoate (SABIO-RK)

Pseudomonas putida: 2-hydroxymuconate tautomerase (EC 5.3.2.6), xylH (Q01468).
  - (2E,4Z)-5-Bromo-2-hydroxypenta-2,4-dienoic acid => 5-Bromo-2-oxo-3-pentenoate; recombinant; pH 7.3, 24 °C; Km((2E,4Z)-5-Bromo-2-hydroxypenta-2,4-dienoic acid) 0.00032 ± 3e-05 M, concentration((2E,4Z)-5-Bromo-2-hydroxypenta-2,4-dienoic acid) 2e-05 to 0.0002 M, concentration(unknown compound) 4e-06 M, kcat/Km((2E,4Z)-5-Bromo-2-hydroxypenta-2,4-dienoic acid) 5300 ± 600 M^-1 s^-1, kcat 1.7 ± 0.1 s^-1